Pathway figure: Roles and regulation of PAH1-encoded PA phosphatase in lipid synthesis
Paper: Fat-regulating phosphatidic acid phosphatase: a review of its roles and regulation in lipid homeostasis. George M. Carman, et al. J Lipid Res. 2019 Jan;60(1):2-6. PMC6314256, Fig. 1

Caption: Roles and regulation of PAH1-encoded PA phosphatase in lipid synthesis. The expression of the PAH1 gene that encodes the PA phosphatase protein Pah1 is regulated throughout growth by nutrient status. Pah1 in the cytosol is phosphorylated by multiple protein kinases during vegetative growth when the synthesis of phospholipids occurs at the expense of TAG. As cells progress into stasis, the phosphorylated Pah1 (pink circles) translocates to the ER membrane through its dephosphorylation by the Pah1 phosphatase, which is composed of Nem1 (catalytic subunit) and Spo7 (regulatory subunit). Dephosphorylated Pah1 that is associated with the ER membrane catalyzes the conversion of PA to DAG, which is then acylated to form TAG that is stored in lipid droplets (LD). Dephosphorylated Pah1 or PKC-phosphorylated Pah1 that is not phosphorylated at the seven target sites for Pho85-Pho80 protein kinase is degraded by the proteasome (dashed line arrows). PA is also utilized for the synthesis of membrane phospholipids via the CDP-DAG pathway, and it has signaling functions (green). When the CDP-DAG pathway for phospholipid synthesis is blocked, phosphatidylcholine (PC) or phosphatidylethanolamine (PE) may be synthesized from the DAG derived from the PA phosphatase reaction if cells are supplemented with choline (Cho) or ethanolamine (Etn) via the Kennedy pathway. PI, phosphatidylinositol; PS, phosphatidylserine.
